ETFB: pathway-derived functional interactions
Reactome functional interaction network. Organism: Homo sapiens.

- ETFB is acted on by [catalysis] ETFBKMT, ETFDH.
- ETFB is functionally linked, without direction, to [same complex] ETFA.